salubrinal
organism not stated, Comparative Toxicogenomics Database, MeSH C496827

Salubrinal results in decreased activity of protein:
- EIF2S1 (PMID 21555338)

Salubrinal results in increased expression of protein modified form:
- EIF2S1 (PMID 21147958)

Interactions in context:
- salubrinal inhibits the reaction [beta-N-methylamino-L-alanine results in increased expression of BAX protein] (PMID 27748814)
- salubrinal inhibits the reaction [Thapsigargin results in increased expression of BAX protein] (PMID 27748814)
- salubrinal inhibits the reaction [Tunicamycin results in increased expression of BAX protein] (PMID 27748814)
- salubrinal inhibits the reaction [beta-N-methylamino-L-alanine results in increased cleavage of CASP3 protein] (PMID 27748814)
- salubrinal inhibits the reaction [Thapsigargin results in increased cleavage of CASP3 protein] (PMID 27748814)
- salubrinal inhibits the reaction [Tunicamycin results in increased cleavage of CASP3 protein] (PMID 27748814)
- salubrinal inhibits the reaction [beta-N-methylamino-L-alanine results in increased cleavage of CASP9 protein] (PMID 27748814)
- salubrinal inhibits the reaction [Thapsigargin results in increased cleavage of CASP9 protein] (PMID 27748814)
- salubrinal inhibits the reaction [Tunicamycin results in increased cleavage of CASP9 protein] (PMID 27748814)
- salubrinal inhibits the reaction [beta-N-methylamino-L-alanine results in increased expression of DDIT3 protein] (PMID 27748814)
- salubrinal inhibits the reaction [Thapsigargin results in increased expression of DDIT3 protein] (PMID 27748814)
- salubrinal inhibits the reaction [Tunicamycin results in increased expression of DDIT3 protein] (PMID 27748814)
- salubrinal inhibits the reaction [beta-N-methylamino-L-alanine results in increased phosphorylation of EIF2S1 protein] (PMID 27748814)
- salubrinal inhibits the reaction [Thapsigargin results in increased phosphorylation of EIF2S1 protein] (PMID 27748814)
- salubrinal inhibits the reaction [Tunicamycin results in increased phosphorylation of EIF2S1 protein] (PMID 27748814)
- salubrinal inhibits the reaction [beta-N-methylamino-L-alanine results in increased phosphorylation of MAPK8 protein] (PMID 27748814)
- salubrinal inhibits the reaction [Thapsigargin results in increased phosphorylation of MAPK8 protein] (PMID 27748814)
- salubrinal inhibits the reaction [Tunicamycin results in increased phosphorylation of MAPK8 protein] (PMID 27748814)
- salubrinal results in decreased activity of [PPP1CC protein binds to PPP1R15A protein] (PMID 17187072)
